Pathway figure: Role and pathway acquired by keratin, cytokines, and interleukins in horn SCC
Paper: Expression profiling revealed keratins and interleukins as potential biomarkers in squamous cell carcinoma of horn in Indian bullocks (Bos indicus). Ketankumar Panchal, et al. 3 Biotech. 2020 Mar;10(3):92. PMC7000593, F6
Possible Homo sapiens genes, matched automatically to the figure's text: STAT1, IL6, TRAF6

Caption: Role and pathway acquired by keratin, cytokines, and interleukins in horn SCC. a Role of keratin type I and II in cancer. Deregulation of keratins in different layer of epithelial cell displays their action in different aspects of carcinoma i.e. cell proliferation, migration metastasis, and skipping apoptosis. b Molecular network of cytokines and interleukins in cancer. Pathways presented for cytokines in general and interleukins (IL1b, 6, 8, 17) are acquired from established human cancer pathways. All of them believed to contribute in SCC of horn via intermediate pathways like JAKs, STAT (1, 3, 5), TAK1, TAB1, TRAF6, PI3K, Akt, NF-kB, and FAK
